# IgD - Ig kappa immunoglobulin complex, constant regions
Organism: Homo sapiens
Complex Portal accession: CPX-6744
Also called: IgD antibody complex
Assembly: Heterotetramer

Membrane-bound or secreted glycoprotein produced by B lymphocytes. In the recognition phase of humoral immunity, the membrane-bound immunoglobulins serve as receptors which, upon binding of a specific antigen, trigger the clonal expansion and differentiation of B lymphocytes into immunoglobulin-secreting plasma cells. Secreted immunoglobulins (also known as antibodies) mediate the effector phase of humoral immunity, which results in the elimination of bound antigens. IgD is the major antigen receptor isotype on the surface of most peripheral B-cells, where it is coexpressed with IgM. IgM and IgD molecules present on B cells have identical V regions and antigen-binding sites.

Properties: Immunoglobulins consist of two heavy (H) and two light (L) chain subunits. All subunits both contain extracellular constant and variable domains; the variable domains are omitted from this entry as they are unique to each B cell. The antigen binding site is formed by three regions of sequence variability (the complementarity determining regions, or CDRs) of one heavy chain pairing with the three CDRs of its associated light chain. The variable domains are assembled by a process called V-(D)-J rearrangement and can then be subjected to somatic hypermutations which, after exposure to antigen and selection, allow affinity maturation for a particular antigen. Thus, each immunoglobulin has two antigen binding sites with remarkable affinity for a specific antigen.

Gene Ontology: plasma membrane (GO:0005886); adaptive immune response (GO:0002250); antigen binding (GO:0003823); immunoglobulin receptor binding (GO:0034987); IgD immunoglobulin complex (GO:0071738); B cell receptor signaling pathway (GO:0050853); extracellular space (GO:0005615)

Components:
IGKC (Immunoglobulin kappa constant, UniProt P01834), 2 copies
IGHD (Immunoglobulin heavy constant delta, UniProt P01880), 2 copies

Reactome: R-HSA-983674
Evidence: biological system reconstruction evidence based on inference from background scientific knowledge used in manual assertion (ECO:0005547)
References: PMID 20176268